MNXR111706: beta-D-glucuronoside glucuronosohydrolase

Reaction: D-glucuronate + luteolin 7-O-[(beta-D-glucuronosyl)-(1->2)-(beta-D-glucuronide)] = luteolin 7-O-[(beta-D-glucuronosyl)-(1->2)-(beta-D-glucuronide)] 4'-O-beta-D-glucuronide + H2O
Mass and charge balanced.
Compounds:
- D-glucuronate (MNXM1105765; chebi:58720), C6H9O7, charge -1, SMILES O=C([O-])[C@H]1OC(O)[C@H](O)[C@@H](O)[C@@H]1O
- luteolin 7-O-[(beta-D-glucuronosyl)-(1->2)-(beta-D-glucuronide)] (MNXM2129; chebi:77989), C27H23O18, charge -3, SMILES O=C1C=C(C2=CC(O)=C(O)C=C2)OC2=C1C([O-])=CC(O[C@@H]1O[C@H](C(=O)[O-])[C@@H](O)[C@H](O)[C@H]1O[C@@H]1O[C@H](C(=O)[O-])[C@@H](O)[C@H](O)[C@H]1O)=C2
- luteolin 7-O-[(beta-D-glucuronosyl)-(1->2)-(beta-D-glucuronide)] 4'-O-beta-D-glucuronide (MNXM3650; chebi:77825), C33H30O24, charge -4, SMILES O=C1C=C(C2=CC(O)=C(O[C@@H]3O[C@H](C(=O)[O-])[C@@H](O)[C@H](O)[C@H]3O)C=C2)OC2=C1C([O-])=CC(O[C@@H]1O[C@H](C(=O)[O-])[C@@H](O)[C@H](O)[C@H]1O[C@@H]1O[C@H](C(=O)[O-])[C@@H](O)[C@H](O)[C@H]1O)=C2
- H2O (WATER; mnx:WATER), H2O, charge 0, SMILES [H]O[H]
EC numbers: 3.2.1.31 (beta-glucuronidase)

The same reaction in each source database:
- KEGG R08127 (beta-D-glucuronoside glucuronosohydrolase): Luteolin 7-O-[beta-D-glucuronosyl-(1->2)-beta-D-glucuronide]-4'-O-beta-D-glucuronide + H2O <=> Luteolin 7-O-[beta-D-glucuronosyl-(1->2)-beta-D-glucuronide] + D-Glucuronate
- ModelSEED rxn11513 (beta-D-glucuronoside glucuronosohydrolase; R08127): H2O + Luteolin 7-O-[beta-D-glucuronosyl-(1->2)-beta-D-glucuronide]-4'-O-beta-D- glucuronide = Glucuronate + Luteolin 7-O-beta-D-diglucuronide
